Emerging Role of Nutraceuticals in Cardiovascular Calcification: Evidence from Preclinical and Clinical Studies
The Emerging Role of Nutraceuticals in Cardiovascular Calcification: Evidence from Preclinical and Clinical Studies. Maristella Donato, et al. Nutrients. 2021 Aug;13(8):2603. PMC8401694, F2

A simplified schematic representation of the processes under investigation leading to the osteogenic differentiation of VICs in vascular calcification. Iron (Fe) acts at the intracellular level via ferritin, which prevents phosphate uptake and inhibits VICs osteogenic differentiation. Moreover, ferritin promotes the production of anti-calcific pyrophosphate (PPi) from ATP by activating the enzyme ENPP2. Zinc (Zn) induces VICs apoptosis through the activation of the GPR39-ERK1/2 signaling pathway. Vitamin K promotes the carboxylation and activation of matrix Gla protein (MGP), which avoids the formation of hydroxyapatite (HA) crystals and prevents the pro-calcific action of BMP-2. Phytate acts as crystallization inhibitor by binding to HA crystals. The regular arrow denotes “activation”, and the T-shaped arrow stands for “inhibition”.

Candidate Homo sapiens genes, from OCR of the figure and alias matching: ENPP2, RUNX2, GPR39, BMP2
